Self-regulation of NFKB activity and COX-2 expression
Self-regulation of the inflammatory response by peroxisome proliferator-activated receptors. Jan Korbecki, et al. Inflamm Res. 2019;68(6):443-458. PMC6517359, F1

Self-regulation of NF-κB activity and COX-2 expression. In inflammatory reactions, NF-κB is activated and, partly as a result of this, an increase in expression and activity of enzymes of the prostaglandin synthesis pathway takes place. Released AA is converted into PGD2 or PGE2. In inflammatory reactions, the production and concentration of NO also increase. With time, all of the compounds react together or undergo further non-enzymatic transformation. AA in reaction with NO is subject to nitration. PGD2 and PGE2 convert to 15d-PGJ2 and PGA2, respectively. Compounds with anti-inflammatory properties are formed, which activate PPARα and PPARγ. Activated PPARα and PPARγ inhibit the activity of NF-κB, which leads to inhibition of inflammatory reactions by the products of these reactions
